# Renal coloboma syndrome
KEGG disease H01026
Also called: Papillorenal syndrome
Category: Congenital malformation

Renal coloboma syndrome (RCS), also called papillorenal syndrome, is an autosomal dominant condition comprising optic nerve dysplasia and oligomeganephronic renal hypodysplasia. Mutations in the paired-box gene, PAX2, have been identified in approximately half of individuals with clinical findings suggestive of RCS.

[Genes]
PAX2 (paired box 2)

[Classification]
Human diseases in ICD-11 classification > 20 Developmental anomalies > Multiple developmental anomalies or syndromes > LD2F  Syndromes with multiple structural anomalies, without predominant body system involvement

[Cross-references]
ICD-11: LD2F.1Y
MeSH: C537168
OMIM: 120330

[References]
Bower M et al. Update of PAX2 mutations in renal coloboma syndrome and establishment of a locus-specific database. Hum Mutat 33:457-66 (2012) doi:10.1002/humu.22020
Schimmenti LA. Renal coloboma syndrome. Eur J Hum Genet 19:1207-12 (2011) doi:10.1038/ejhg.2011.102
